sirt5 (ZFIN:ZDB-GENE-040718-349)
GO-CAM causal activity model. Organism: Danio rerio.

Annotated activities:
- sirt5 has acyl binding [direct assay: PMID 29044784]
- sirt5 has heterocyclic compound binding [direct assay: PMID 29044784]